Organism: Homo sapiens

Complexes listed under this subunit:
- [this subunit] x2 [PDB; PDB:7zeg, PDB:7zeh]

Subunit: NT5C3B